MNXR179423: RXN-2005

Reaction: benzoyl-CoA = benzoate + CoA
Not balanced or not checked.

The same reaction in each source database:
- ModelSEED rxn30800 (RXN-2005; reac_684): Benzoyl-CoA = CoA + Benzoate
